SIPA1L2
Organism: Homo sapiens
Identifier: Q9P2F8
Protein name: Signal-induced proliferation-associated 1-like protein 2

Regulation collected from pathway and interaction resources:
1. AR (Androgen receptor) regulates transcription of SIPA1L2 [ARACNe-GTEx, HTRIdb, ReMap, DoRothEA confidence C; PMID 20610535]
2. FOXP3 (Forkhead box protein P3) regulates transcription of SIPA1L2 [HTRIdb; PMID 20554955]
3. RUNX1 (Runt-related transcription factor 1) regulates transcription of SIPA1L2 [ARACNe-GTEx, PAZAR, ReMap, DoRothEA confidence B; PMID 20019798]
4. Binding partners, no direction known: AP3M1 [HuRI, IntAct; PMID 25416956, 32296183]; DDX6 [HINT, HuRI, IntAct; PMID 33961781, 27107012, 32296183]

Intercellular roles and location: intracellular